ABCF1 (ATP binding cassette subfamily F member 1)
Homo sapiens, PhosphoSitePlus regulatory sites

Protein type: RNA-binding; Translation
UniProt: Q8NE71

Modified sites with a known effect (2):
- S109 phosphorylation: KKLSVPTsDEEDEVP | function: molecular association, regulation | note: S109 aqnd S140 phosphorylation may affect ABCF1-eIF2 binding  to 60S 80S subunits and small polysomes. | PMID 17894550
- S140 phosphorylation: AALIQDQsEEEEEEE | function: molecular association, regulation | note: S109 aqnd S140 phosphorylation may affect ABCF1-eIF2 binding  to 60S 80S subunits and small polysomes. | PMID 17894550
